One subsystem of OptFlux repository model iBif452, a genome-scale metabolic model of an organism that the file does not name: 21 reactions and 15 genes.

1. maltose transport via ABC system (periplasm), EC 3.6.3.19
   ATP_C10H16N5O13P3 [cytosol] + H2O_H2O [cytosol] + Maltose_C12H22O11 [extraorganism] → ADP_C10H15N5O10P2 [cytosol] + H+ [cytosol] + Phosphate_H3O4P [cytosol] + Maltose_C12H22O11 [cytosol]
   Genes: BIFADO_02484 and BIFADO_02483 and BIFADO_02482 and BIFADO_00690

2. alpha-glucosidase, EC 3.2.1.20
   H2O_H2O + Maltose_C12H22O11 → 2 D-Glucose_C6H12O6  (cytosol)
   Genes: BIFADO_01429 and BIFADO_01474

3. maltose O-acetyltransferase, EC 2.3.1.79
   Acetyl-CoA_C23H38N7O17P3S + Maltose_C12H22O11 ⇌ Coenzyme A_C21H36N7O16P3S + Acetyl-maltose_C14H24O12  (cytosol)
   Genes: BIFADO_00697 and BIFADO_02144

4. Amylomaltase (maltotriose), EC 2.4.1.25
   Maltose_C12H22O11 + Maltotriose_C18H32O16 → Maltotetraose_C24H42O21 + D-Glucose_C6H12O6  (cytosol)
   Genes: BIFADO_00557 and BIFADO_02487

5. Maltodextrin glucosidase (maltotetraose)
   H2O_H2O + Maltotetraose_C24H42O21 → Maltotriose_C18H32O16 + D-Glucose_C6H12O6  (cytosol)
   Genes: BIFADO_00731 and BIFADO_02488

6. Maltodextrin glucosidase (maltotriose), EC 3.2.1.20
   H2O_H2O + Maltotriose_C18H32O16 → Maltose_C12H22O11 + D-Glucose_C6H12O6  (cytosol)
   Genes: BIFADO_00731 and BIFADO_02488

7. Amylomaltase (maltotetraose), EC 2.4.1.25
   Maltose_C12H22O11 + Maltotetraose_C24H42O21 → Maltopentaose_C30H52O26 + D-Glucose_C6H12O6  (cytosol)
   Genes: BIFADO_00557 and BIFADO_02487

8. Maltodextrin glucosidase (maltopentaose), EC 3.2.1.20, 3.2.1.74
   H2O_H2O + Maltopentaose_C30H52O26 → Maltotetraose_C24H42O21 + D-Glucose_C6H12O6  (cytosol)
   Genes: BIFADO_00731 and BIFADO_02488

9. Maltodextrin phosphorylase (maltopentaose), EC 2.4.1.1
   Phosphate_H3O4P + Maltopentaose_C30H52O26 ⇌ D-Glucose 1-phosphate_C6H13O9P + Maltotetraose_C24H42O21  (cytosol)
   Genes: BIFADO_00189

10. Maltodextrin phosphorylase (maltohexaose), EC 2.4.1.1
   Phosphate_H3O4P + Maltohexaose_C36H62O31 ⇌ D-Glucose 1-phosphate_C6H13O9P + Maltopentaose_C30H52O26  (cytosol)
   Genes: BIFADO_00189

11. Maltodextrin phosphorylase (maltoheptaose), EC 2.4.1.1
   Phosphate_H3O4P + Maltoheptaose_C42H72O36 ⇌ D-Glucose 1-phosphate_C6H13O9P + Maltohexaose_C36H62O31  (cytosol)
   Genes: BIFADO_00189

12. Maltodextrin glucosidase (maltohexaose), EC 3.2.1.20
   H2O_H2O + Maltohexaose_C36H62O31 → Maltopentaose_C30H52O26 + D-Glucose_C6H12O6  (cytosol)
   Genes: BIFADO_00731 and BIFADO_02488

13. Amylomaltase (maltopentaose), EC 2.4.1.25
   Maltose_C12H22O11 + Maltopentaose_C30H52O26 → Maltohexaose_C36H62O31 + D-Glucose_C6H12O6  (cytosol)
   Genes: BIFADO_00557 and BIFADO_02487

14. Amylomaltase (maltohexaose), EC 2.4.1.25
   Maltose_C12H22O11 + Maltohexaose_C36H62O31 → D-Glucose_C6H12O6 + Maltoheptaose_C42H72O36  (cytosol)
   Genes: BIFADO_00557 and BIFADO_02487

15. Maltodextrin glucosidase (maltoheptaose), EC 3.2.1.20
   H2O_H2O + Maltoheptaose_C42H72O36 → Maltohexaose_C36H62O31 + D-Glucose_C6H12O6  (cytosol)
   Genes: BIFADO_00731 and BIFADO_02488

16. Maltotriose transport via ABC system (periplasm), EC 3.6.3
   ATP_C10H16N5O13P3 [cytosol] + H2O_H2O [cytosol] + Maltotriose_C18H32O16 [extraorganism] → ADP_C10H15N5O10P2 [cytosol] + H+ [cytosol] + Phosphate_H3O4P [cytosol] + Maltotriose_C18H32O16 [cytosol]
   Genes: BIFADO_02484 and BIFADO_02483 and BIFADO_02482 and BIFADO_00690

17. maltotetraose transport via ABC system (periplasm), EC 3.6.3
   ATP_C10H16N5O13P3 [cytosol] + H2O_H2O [cytosol] + Maltotetraose_C24H42O21 [extraorganism] → ADP_C10H15N5O10P2 [cytosol] + H+ [cytosol] + Phosphate_H3O4P [cytosol] + Maltotetraose_C24H42O21 [cytosol]
   Genes: BIFADO_02484 and BIFADO_02483 and BIFADO_02482 and BIFADO_00690

18. maltohexaose transport via ABC system (periplasm)
   ATP_C10H16N5O13P3 [cytosol] + H2O_H2O [cytosol] + Maltohexaose_C36H62O31 [extraorganism] → ADP_C10H15N5O10P2 [cytosol] + H+ [cytosol] + Phosphate_H3O4P [cytosol] + Maltohexaose_C36H62O31 [cytosol]
   Genes: BIFADO_02484 and BIFADO_02483 and BIFADO_02482 and BIFADO_00690

19. maltopentaose transport via ABC system (periplasm)
   ATP_C10H16N5O13P3 [cytosol] + H2O_H2O [cytosol] + Maltopentaose_C30H52O26 [extraorganism] → ADP_C10H15N5O10P2 [cytosol] + H+ [cytosol] + Phosphate_H3O4P [cytosol] + Maltopentaose_C30H52O26 [cytosol]
   Genes: BIFADO_02484 and BIFADO_02483 and BIFADO_02482 and BIFADO_00690

20. 1,4-alpha-D-glucan transport via ABC system (periplasm)
   ATP_C10H16N5O13P3 [cytosol] + H2O_H2O [cytosol] + 1,4-alpha-D-glucan_C36H62O31 [extraorganism] → ADP_C10H15N5O10P2 [cytosol] + H+ [cytosol] + Phosphate_H3O4P [cytosol] + 1,4-alpha-D-glucan_C36H62O31 [cytosol]
   Genes: BIFADO_02484 and BIFADO_02483 and BIFADO_02482

21. alpha-amylase
   1,4-alpha-D-glucan_C36H62O31 → Maltohexaose_C36H62O31  (cytosol)
   Genes: BIFADO_01307 and BIFADO_02485

Genes: BIFADO_02484, BIFADO_02483, BIFADO_02482, BIFADO_00690, BIFADO_01429, BIFADO_01474, BIFADO_00697, BIFADO_02144, BIFADO_00731, BIFADO_02488, BIFADO_00189, BIFADO_00557, BIFADO_02487, BIFADO_01307, BIFADO_02485

Subsystem: Maltose and Maltopentaose and Maltotetraose and Maltotriose